ZWF1 (SGD:S000005185)
Organism: Saccharomyces cerevisiae S288C
Type: Gene Ontology causal activity model

Annotated activities:
- ZWF1 has glucose-6-phosphate dehydrogenase activity [mutant phenotype: PMID 2269430]
- ZWF1 acts in pentose-phosphate shunt, oxidative branch [mutant phenotype: PMID 7045591]
- ZWF1 acts in NADPH regeneration [mutant phenotype: PMID 2269430]
- ZWF1 acts in response to hydrogen peroxide [mutant phenotype: PMID 9480895]
Other statements:
- ZWF1 (located in cytoplasm) [high throughput direct assay: PMID 14562095]